# NKX3-1 (NK3 homeobox 1)

Organism: Homo sapiens
Source: HTRIdb
Content: experimentally verified transcription factor binding to human genes, grouped by technique and paper

Electrophoretic Mobility Shift Assay, PMID 18454873 (1):
PCAT4
